CSF3R: pathway-derived functional interactions
Reactome functional interaction network. Organism: Homo sapiens.

- CSF3R acts on [catalysis, shared input] RPS27A, UBA52, UBB, UBC, UBE2D1, UBE2D2, UBE2D3.
- CSF3R acts on [catalysis] KRAS.
- CSF3R acts on and is acted on by [catalysis, same complex, shared input] CSF3, HCK, JAK1, JAK2, LYN, SYK, TYK2.
- CSF3R is acted on by [catalysis, inhibition, same complex, shared input] STAT1, STAT3, STAT5A, STAT5B.
- CSF3R is acted on by [expression control] TAL1.
- CSF3R is functionally linked, without direction, to [same complex, same reaction, shared input] SOCS1, SOCS3.
- CSF3R is functionally linked, without direction, to [same complex, shared input] CUL5, ELOB, ELOC, GAB2, GRB2, PTPN11, RNF7, SHC1.